Glyoxylate Shunt in an organism that the file does not name
Subsystem of OptFlux repository model iMA871, a genome-scale metabolic model of an organism that the file does not name. It holds 2 reactions and 2 genes.

reaction | equation | compartment | EC | gene rule | PMID
49: Isocitrate lyase | Isocitrate_C6H8O7 → Succinate_C4H6O4 + Glyoxylate_C2H2O3 | mitochondria | 4.1.3.1 | g196237 | -
50: Malate synthase | H2O_H2O + Acetyl-CoA_C23H38N7O17P3S + Glyoxylate_C2H2O3 → Coenzyme A_C21H36N7O16P3S + (S)-Malate_C4H6O5 | mitochondria | 4.1.3.2 | g48680 | -

Genes: g48680, g196237